epoxiconazole (part 2 of 2)
Mus musculus, Comparative Toxicogenomics Database, MeSH C109476

- Nr1i3 (PMID 25949234)

Epoxiconazole results in increased expression of mRNA:
- Aadacl4, AAdacl4fm3, Abca13, Abca17, Abcb9, Abracl, Accs, Accsl, Ackr4, Acot1, Acot10, Acot13, Acot2, Acot3, Acot9, Actl9, Adam20, Adam21, Adam30, Adam6a, Adamdec1, Adamts6, Adamts8, Adgre4, Adgrg4, Adgrv1, Adh4, Adprh, Adprhl1, Aff2, Agbl2, Agtr2, Akap14, Aknad1, Akr1c21, Akr7a5, Alas2, Alcam, Aldh1a2, Alk, Alkal1, Alkbh7, Anapc11, Angpt2, Angpt4, Ankrd13c, Ankrd29, Ankrd33b, Ankrd40cl, Ankrd46, Ano4, Aox1, Ap2a2, Ap3s1, Apol10b, Apold1, Appl1, Aprt, Ar, Arf4, Arhgap11a, Arhgap32, Arhgef15, Arhgef18, Arhgef38, Arl10, Arl3, Arl6, Armcx1, Armh4, Arpc3, Arrdc3, Asap2, Asb6, Ascc1, Asf1b, Asns, Atf5, Atf7ip2, Atp10a, Atp13a2, Atp2b2, Atp2b4, Atp5f1d, Atp5f1e, Atp5me, Atp5mf, Atp5mg, Atp5mj, Atp8b3, Atxn7l1, Atxn7l3, Aurkb, Aven, B4galnt3, Bad, Bag1, Bank1, Bcar1, Bcas1, Bcl2a1a, Bcl2l11, Bcl7c, Bdh2, Bmal2, Bmf, Bmi1, Bmp8b, Bmper, Bola3, Boll, Brat1, Brd2, Brix1, Btbd35f13, Btbd35f22, Btf3l4, Btg1b, Btg2, Btn1a1, Btnl2, Bub1b, C1galt1c1, C2cd5, C9, Cachd1, Cacna1c, Cacna1f, Cacnb1, Calm4, Camta1, Cand2, Capn2, Caprin1, Ca11, Ca6, Casp12, Cbr3, Cbx4, Ccdc146, Ccdc15, Ccdc152, Ccdc185, Ccdc201, Ccdc202, Ccdc54, Ccdc59, Ccdc77, Ccdc7b, Ccdc97 (PMID 35436446)
- Ccl12, Ccl26, Ccl3, Ccnd2, Ccng2, Ccr3, Ccr8, Ccsap, Cct8, Cd300lf, Cd302, Cd4, Cd40, Cd53, Cd84, Cdh5, Cdk14, Cdk7, Cdnf, Ceacam11, Ceacam18, Cebpa, Cecr2, Cela1, Cep250, Cep295, Cep70, Ces1d, Ces2h, Cetn3, Cetn4, Cfap52, Cfap65, Cfdp1, Chchd1, Chchd10, Chchd7, Chek1, Chmp2b, Chmp5, Chst8, Cib2, Cibar1, Cimap1b, Cisd1, Cisd3, Cisd3b, Cit, Cited2, Cldn1, Cldn3, Cldn34b2, Clec12b, Clec4a3, Clec4n, Clec7a, Clk1, Cln6, Clstn1, Cma2, Cmtr2, Cnbd2, Cnih1, Cnih4, Cnksr2, Cnnm3, Cntn6, Coa6, Coch, Col12a1, Col13a1, Col18a1, Col19a1, Col23a1, Col24a1, Col28a1, Col4a6, Commd1, Cops2, Cops3, Cops9, Coq10a, Cox20, Cox6b1, Cox6b2, Cox7a2, Cox7b, Cpeb2, Cpeb4, Cplane2, Cplx3, Cpsf7, Crat, Crem, Crip2, Crls1, Crmp1, Crot, Crybb3, Csmd2os, Csnk1g1, Cspg4b, Cspg5, Csta2, Cstad, Cstb, Ctdsp1, Cth, Ctnnd2, Cts6, Ctsc, Ctsll3, Ctss, Cwc15, Cwf19l2, Cxadr, Cxcl13, Cxcl9, Cxxc5, Cyb561, Cyp2g1, Cyp2r1, Cyp39a1, Cyp3a59, Cyp46a1, Cyp4a14, Cyp4a31, Cyp4a32, Cyp4f41-ps, Dab2, Dbnl, Dcaf12l2, Dcaf8l, Dcdc2a, Dcst1, Ddx28, Ddx31, Defa25, Defb18, Defb26, Defb34, Defb35, Defb36, Defb46, Defb6, Depdc1b, Depdc7, Derl3, Des, Dexi (PMID 35436446)
- Dhrs13, Dhrs7c, Dipk1a, Dll1, Dmpk, Dmrtc2, Dmxl2, Dnah5, Dnah7b, Dnajb11, Dnajc15, Dnase1l2, Dnase1l3, Dock3, Dop1a, Dpm3, Dppa4, Dpyd, Dscc1, Dstn, Dtl, Duox1, Dusp11, Dusp15, Dusp6, Dync2i1, Dynlrb1, Dynlt1f, Dysf, Dytn, Ear10, Ear-ps8, Eci2, Edar, Efcab7, Efemp1, Efna1, Egr1, Ehbp1, Eif1ad4, Eif1b, Eif2s2, Eif2s3x, Eif2s3y, Eif3m, Eif4g3, Elavl4, Elf1, Eloc, Elovl3, Emp2, Enc1, Entrep1, Epb41l4b, Epha2, Ephb6, Eps8l1, Erp27, Espnl, Etd, Etfrf1, Ethe1, Evi5, Exoc8, F8a, Fabp2, Fabp4, Fahd2a, Fam135a, Fam149a, Fam162a, Fam169a, Fam174a, Fam227b, Fam240a, Fam78b, Fancd2os, Farp1, Fas, Fau, Fbp2, Fbxl3, Fbxo27, Fbxw15, Fcf1, Fchsd1, Fer1l4, Fer1l6, Fgf18, Fgfr4, Fh1, Fhl1, Fhl4, Fign, Fkbp10, Fkbp14, Fkbp3, Flrt2, Flvcr2, Fmc1, Fos, Fosb, Foxa3, Foxi3, Foxr2, Fpr1, Frg1, Frmd5, Ftdc2, Fv1, Fxn, Fxyd7, Fzd3, Fzd5, Fzd6, Fzd7, G0s2, G6pd2, Gabra1, Gabra2, Gal3st1, Gal3st2, Galnt18, Gas2l3, Gask1a, Gata6os, Gatad1, Gatad2b, Gbp8, Gchfr, Gclc, Gdf9, Gdpgp1, Gfer, Gimap3, Gipc2, Gja6, Gjc3, Gk, Gle1, Glra3, Glycam1, Gmds, Gmfg, Gnao1, Gng5, Gnpda2, Golga1, Golga5, Gp5 (PMID 35436446)
- Gpatch2l, Gpc1, Gpc5, Gpr139, Gpr141b, Gpr161, Gpr33, Gpr65, Gpr82, Gprc5d, Gramd2a, Grb14, Grem1, Grin1os, Grip2, Grk1, Grk5, Grm1, Grm7, Gsc2, Gstp2, Gtf2b, Gulp1, Gvin3, Gvin-ps6, Gypa, H1f8, H2bc11, H2bc12, H2bc9, H2-Eb1, H3f3a, H60c, Hat1, Havcr2, Hdac3, Hddc3, Hdgfl3, Hebp1, Hemk1, Hephl1, Herc3, Higd1a, Hint2, Hip1r, Hlcs, Hltf, Hormad1, Hoxc10, Hrh1, Hs3st1, Hs3st3a1, Hsd17b1, Hsd17b14, Hsd17b6, Hsd3b7, Hspb7, Id2, Ifi211, Ifi213, Ifit3, Ifna1, Ifna11, Ifna5, Ifne, Ifnlr1, Ift25, Ift27, Ift81, Igfbp1, Igsf1, Igsf11, Ikbip, Il11ra2, Il13ra2, Il18, Il1rapl2, Il1rl2, Il22ra1, Il31, Il34, Immp1l, Impg2, Insig2, Insrr, Ipo11, Iqcb1, Iqce, Irf1, Irf2bp2, Irgq, Irs2, Irx3, Irx6, Isx, Itga2b, Itga8, Itgae, Itgb1bp1, Ivl, Jrkl, Junb, Kank1, Kat8, Kcnab1, Kcnab2, Kcnh3, Kcnj13, Kcnk1, Kcnma1, Kcnq1, Kctd21, Khdc3, Kif18b, Kif1b, Kif4, Kirrel2, Kiz, Klf11, Klhl14, Klk14, Klrb1a, Kmt5a, Kpna4, Krt18, Krt20, Krt33b, Krt40, Krt72, Krt8, Krt90, Krtap17-1, Krtap5-1, Krtap5-4, Krtap6-3, Krtap9-3, L1cam, L3mbtl1, Lag3, Lama1, Lama2, Lamb2, Larp1b, Lasp1, Lce1a2, Lce1f, Lce3a, Lce3f, Lcn2, Ldb3 (PMID 35436446)
- Ldlrad1, Lgalsl, Lhx3, Lig3, Lilrb4a, Lipo1, Lipo5, Litaf, Lnx2, Lonrf2, Loxl4, Lpar6, Lpo, Lrp5, Lrrc18, Lrrc47, Lrrc9, Lrsam1, Lsm11, Lsm3, Lsm6, Ltf, Ly6d, Ly96, Lypla1, Lyplal1, Lyrm1, Mab21l4, Mad2l2, Maf, Magea1, Magee2, Magoh, Malsu1, Mansc4, Map1lc3a, Map2k3, Map3k1, Map3k9, Map4k4, Map6, Map6d1, Map7d1, Mapkapk2, Marveld2, Mast4, Mcpt9, Mcrip1, Mcrip2, Mdfic2, Med21, Med6, Meiob, Mettl5, Mettl9, Slc75a1, Mgat4a, Mgat4e, Mical2, Micall1, Minar2, Mir7233, Mkks, Mmp13, Mob4, Mocos, Morn2, Mospd4, Moxd1, Mpped2, Mptx1, Mrgpra4, Mrgpre, Mrgprh, Mro, Mroh2a, Mroh6, Mrpl22, Mrpl33, Mrpl37, Mrpl42, Mrpl46, Mrpl52, Mrpl55, Mrps14, Mrps16, Mrps18b, Mrps21, Mrps33, Ms4a20, Ms4a4a, Ms4a4c, Msr1, Mtarc2, Mtch1, Mtfmt, Mtln, Mtus2, Muc13, Mucl3, Mustn1, Mvb12b, Mybpc1, Mycbp, Myl6, Myocos, Myot, N4bp2l1, Naa40, Nab2, Naca, Nanos3, Ncoa5, Ndrg4, Ndufa1, Ndufa11, Ndufa2, Ndufa3, Ndufa6, Ndufa7, Ndufaf2, Ndufb10, Ndufb11, Ndufb2, Ndufb4, Ndufb4b, Ndufb6, Ndufb7, Ndufc1, Ndufc2, Ndufs2, Ndufs5, Nectin4, Nepn, Net1, Neu4, Neurod2, Nfil3, Nfu1, Nherf2, Nhlrc2, Nipbl, Nipsnap2, Nkain1, Nkiras2, Nkrf, Nlrp1c-ps, Nlrp4f, Nmi, Nnmt (PMID 35436446)
- Nol12, Nol4, Nol4l, Nop10, Nosip, Notch1, Nox1, Nox3, Npas2, Npvf, Npy1r, Npy2r, Nr1d1, Nr2f6, Nr4a2, Nr4a3, Nradd, Nrap, Nrde2, Nrg2, Nsd3, Ntpcr, Nudt10, Nudt2, Nudt3, Nup93, Nwd1, Nxpe2, Nxpe4, Nxph1, Nxt1, Oas1g, Oat, Obp2b, Ocln, Ogfrl1, Omd, Oosp2, Oprm1, Or10a3m, Or10a3n, Or10aa3, Or10al3, Or10al5, Or10al7, Or10g7, Or10g9, Or12d17, Or14a258, Or14j8, Or1e32, Or1j12, Or1n1, Or1o11, Or2ag19, Or2ag2b, Or2aj6, Or2b2, Or2n1, Or2n1b, Or2n1e, Or2y12, Or2y13, Or2y6, Or2y8, Or3a4, Or4a27, Or4a47, Or4a80, Or4a81, Or4b1d, Or4c10, Or4c100, Or4c120, Or4c126, Or4c3d, Or4c52, Or4f14d, Or4f60, Or4k40, Or4p21, Or4p7, Or51a24, Or51f1d, Or51f1e, Or51i1, Or51l4, Or52a33, Or52a5b, Or52b4, Or52d3, Or52e3, Or52r1c, Or52s1b, Or56a3b, Or56b34, Or5an1b, Or5b101, Or5b121, Or5b3, Or5b99, Or5d16, Or5d18, Or5h23, Or5k17, Or5k3, Or5l13, Or5m10b, Or5m5, Or5m8, Or5p52, Or5w10, Or5w8, Or6c203, Or6c204, Or6c219, Or6c33, Or6c6, Or6k8, Or7e177, Or8b36, Or8b42, Or8c13, Or8g30, Or8g32, Or8k16, Or8k20, Or8k41, Or8s5, Or9g19, Or9m1, Or9q1, Orai1, Orm1, Osbp, Osgin1, Ostc, Otulinl, Oxr1, P2rx5, P2rx6, Pabir1, Pabpc1l, Pabpc4l, Pabpc6, Paip1, Pak2, Paqr9, Pask, Pate13 (PMID 35436446)
- Pawr, Pbdc1, Pcdh1, Pclo, Pcp4, Pcsk1, Pcsk2, Pdcd10, Pdcd5, Pdcd5-ps, Pde10a, Pde3b, Pdgfc, Pdk4, Peg10, Peli3, Pex1, Pfdn1, Pfdn5, Pfkm, Pfn2, Pgap2, Pgap4, Pgbd1, Pglyrp4, Pgm5, Pgs1, Phc1, Phf11b, Phpt1, Phxr2, Phxr4, Phyhip, Pi4k2a, Pid1, Pierce1, Pim1, Pip4p2, Pip5k1b, Pkd1l1, Pkn2, Pkp1, Pla2g2e, Pla2g5, Plaa, Plcb4, Plcxd3, Plekhg1, Pllp, Plxna4, Pmpcb, Pnkd, Pnliprp1, Pnliprp2, Pnma1, Pnp2, Pnpla1, Pnrc1, Polb, Popdc3, Potefam3d, Pou3f2, Ppa1, Ppa2, Ppargc1a, Ppef1, Ppfia4, Ppid, Ppil3, Ppp1r36, Ppp1r37, Ppp1r3c, Ppp1r3g, Ppp2r1b, Ppwd1, Prag1, Pramel1, Pramel41, Prdm9, Prima1, Prl8a2, Prlh, Prom1, Pros1, Prox1, Prp2, Prph, Prr13, Prr16, Prr29, Prrc1, Prrg4, Psen2, Psip1, Psma3, Psma6, Psmb1, Psmb2, Psmc3ip, Ptcra, Ptgds, Pth, Ptms, Ptpn2, Pum1, Pxmp4, Pyurf, Qrsl1, R3hdm4, Rab11a, Rab8b, Rac2, Rad51, Rad54l, Rai14, Ramac, Ranbp1, Rap1a, Rap2a, Rapgef3, Rapgefl1, Rarres2, Rasa1, Rasal3, Rbis, Rbm12b2, Rbm20, Rbm46os, Rbpms, Rcor3, Rec8, Reep1, Reep4, Reg3a, Rfc2, Rfesd, Rfk, Rflnb, Rfx6, Rgs13, Rhod, Rhox13, Rhox3a, Rhox3e, Ripply1, Rmrp, Rnd1, Rnf121, Rnf125, Rnf135 (PMID 35436446)
- Rnf152, Rnf2, Rnf208, Rnf217, Rnf7, Robo4, Romo1, Ropn1l, Rora, Rpa3, Rpl22, Rpl22l1, Rpl27, Rpl3, Rpl31, Rpl31-ps12, Rpl32, Rpl32l, Rpl35, Rpl37, Rpl37a, Rpl37rt, Rpl38, Rpl7, Rpp21, Rpp30, Rps15, Rps15a, Rps17, Rps20, Rps24, Rps25, Rps27a, Rps27l, Rps27rt, Rps28, Rps29, Rps3a1, Rps4x, Rps7, Rtbdn, Rtp3, Rtraf, Rwdd1, Ryr3, S100a1, S100a10, S100a11, S100a4, S100a7a, Saa3, Safb, Samtor, Sash3, Sat1, Sav1, Scara3, Scgb1b15, Scgb1b17, Scgb2b11, Scgb2b27, Scrib, Sdr9c7, Sec11a, Sec11c, Sec14l3, Sec22a, Sec23ip, Sectm1a, Selenoi, Sem1, Sema3c, Senp8, Septin7, Septin8, Serpina16, Serpina3f, Serpina7, Serpina9, Serpinb11, Serpinb13, Serpinb1a, Serpinb3d, Serpinb6c, Serpinb9f, Serpine3, Sesn1, Sesn3, Setd4, Sf1, Sfpq, Sfrp1, Sftpd, Sh3glb1, Sh3pxd2a, Shank2, Shc4, Shisal1, Shoc2, Siah1a, Six2, Skor1, Slc10a3, Slc16a1, Slc16a10, Slc16a13, Slc16a2, Slc16a7, Slc17a4, Slc22a29, Slc25a19, Slc25a42, Slc26a6, Slc26a7, Slc28a2, Slc28a2b, Slc2a10, Slc35e2, Slc39a12, Slc47a2, Slc50a1, Slc6a11, Slc6a17, Slc6a19, Slco1a1, Slco3a1, Slfn9, Slirp, Slitrk4, Slitrk5, Slurp1, Smarca5, Smchd1, Smco4, Smg5, Smim1, Smim13, Smim15, Smim35, Smim8, Smlr1, Smn1, Smr3a, Snapc1, Sncg, Snrpd2, Snrpe, Snrpg, Snx20, Snx5 (PMID 35436446)
- Socs7, Sowaha, Sox13, Sp110, Spaca7b, Spata33, Speer4b, Speer4e1, Spg21, Spi1, Spink12, Spink2, Spint3, Spon2, Spred2, Sprn, Sprr2f, Spryd7, Src, Srek1ip1, Srp54a, Srp9, Srrm4, Srsf5, Srsf9, Ssb, Sspn, Ssr2, Sstr2, Ssx2ip, St18, St3gal1, Stam, Steap3, Stfa2l1, Stk31, Stk32c, Stk35, Stradb, Styx, Sub1, Sucnr1, Sugp1, Sult3a1, Sult3a2, Suox, Supt4b, Supt7l, Susd1, Syce2, Syt4, Syt9, Taar1, Taar7b, Tab2, Taf15, Taf5, Taf7l2, Tal2, Tarbp1, Tas1r2, Tas2r109, Tas2r119, Tas2r125, Tatdn1, Tbc1d4, Tbca, Tbck, Tbr1, Tbx10, Tbx3, Tbxas1, Tc2n, Tceal6, Tceal9, Tcf7l2, Tdpoz7, Tecpr2, Tekt5, Tenm3, Tenm4, Terf2ip, Tex10, Tex13a, Tex13d, Tex2, Tex47, Tgds, Thoc7, Thpo, Thra, Tigar, Timd4, Timm9, Tinag, Tktl1, Tlcd3b, Tlr3, Tlx3, Tm2d1, Tm4sf4, Tmc8, Tmed1, Tmem102, Tmem119, Tmem147, Tmem167b, Tmem179b, Tmem184a, Tmem217, Tmem243, Tmem253, Tmem256, Tmem258, Tmem267, Tmem278, Tmem45a, Tmem47, Tmem51, Tmem89, Tmie, Tmod2, Tmprss4, Tmsb4x, Tnfaip2, Tnfaip6, Tnfaip8, Tnfrsf12a, Tnfrsf18, Tnfsf4, Tnnc1, Tomm20l, Tomm7, Tox2, Tpbg, Tpgs2, Tppp, Tprg1, Tpt1, Traf5, Trappc2, Trappc2l, Trim12c, Trim2, Trim27, Trim32, Trim52, Trim59, Trim63, Triqk (PMID 35436446)
- Tro, Trp53inp1, Trpc5, Tsnaxip1, Tspan3, Ttll9, Tuba4a, Tulp1, Tusc1, Txndc16, Txnl1, Tyk2, Tyr, Uba2, Ubap1l, Ube2a, Ube2d2a, Ube2d3, Ube2v2, Ubiad1, Ubl4b, Ubl5, Ufc1, Ufm1, Ugt2b35, Unc79, Uqcr10, Uqcrb, Uqcrh, Usp27x, Usp6nl, Uxt, Vamp4, Vamp8, Vapa, Vasp, Vat1l, Vcf2, Veph1, Vgll3, Vmn1r113, Vmn1r123, Vmn1r160, Vmn1r172, Vmn1r184, Vmn1r195, Vmn1r197, Vmn1r209, Vmn1r217, Vmn1r236, Vmn1r27, Vmn1r31, Vmn1r36, Vmn1r42, Vmn1r5, Vmn1r53, Vmn1r70, Vmn1r72, Vmn2r101, Vmn2r107, Vmn2r117, Vmn2r124, Vmn2r19, Vmn2r30, Vmn2r35, Vmn2r37, Vmn2r38, Vmn2r43, Vmn2r45, Vmn2r57, Vmn2r88, Vmn2r90, Vrk2, Vsig10l, Vsig4, Vsx2, Vtcn1, Wasl, Wbp4, Wdpcp, Wfdc17, Wfdc21, Wipf3, Wnt9a, Xlr3a, Xlr4c, Xpa, Xylt1, Ypel1, Ypel3, Ypel5, Zbtb1, Zbtb7c, Zc3h15, Zfand2b, Zfp11, Zfp143, Zfp280c, Zfp292, Zfp318, Zfp329, Zfp354a, Zfp40, Zfp410, Zfp433, Zfp449, Zfp472, Zfp51, Zfp518b, Zfp521, Zfp536, Zfp54, Zfp541, Zfp62, Zfp703, Zfp706, Zfp72, Zfp735, Zfp760, Zfp763, Zfp771, Zfp781b, Zfp825, Zfp830, Zfp935, Zfp936, Zfp976, Zfp995, Zfpl1, Zkscan17, Znhit1, Znrf4, Zrsr2-ps1 (PMID 35436446)
- Abcc3, Abcc4, Abhd4, Acp2, Adam11, Adss1, Ahr, Akr1b7, Anxa7, Arpp19, Asah1, Atg16l2, Atp6v0e, Capns1, Ccl9, Cd36, Cdc34, Cds2, CES2, Ces2g, Chd1l, Creg1, Crp, Ctsd, Ctsl, Ctso, Cyb5a, Cyp1a2, Cyp2b10, Cyp2b9, Cyp2c50, Cyp2c54, Cyp2c55, Cyp2c65, Cyp2d9, Ddost, Dpagt1, Dusp3, Elovl1, Entpd5, Ephx1, Exosc8, F10, Fam114a1, Fez2, G3bp2, Gadd45b, Gch1, Glrx, Glrx5, Gpx4, Gsta2, Gstm1, Gstm2, Gstm3, Gstm4, Gstt1, Gstt3, Hacd1, Higd1c, Hmgn1, Hprt1, Hspa13, Ifnar2, Ikbke, Impact, Itm2c, Maea, Magt1, Mbnl2, Meig1, Mesd, Mfsd11, Mlec, Morc3, Mrpl54, Mt2, Mup10, Nagk, Ndrg1, Nebl, Nsfl1c, Nsl1, Oasl1, Orm2, Orm3, Ost4, P2rx4, Papss2, Pepd, Pla2g12a, Pla2g6, Plbd1, Pon3, Por, Ppp1cc, Ppp1r42, Prg4, Prpf19, Psap, Psen1, Psma5, Psmd12, Rapgef4, Rbbp8, Rcn2, Rhbdd1, Rras, Rsad2, S100a8, Sar1b, Sec22b, Sec24d, Sec61a1, Sec61b, Selenos, Serpina6, Serpinb6b, Sgpl1, Siae, Sirpa, Slc10a1, Slc13a3, Slc16a12, Slc23a1, Slc23a2, Slc25a37, Slc39a11, Slc48a1, Slco1a4, Smpd3, Spcs2, Srd5a1, Srpra, Srxn1, Stbd1, Stt3a, Sult1d1, Tgfa, Tgfbr2, Tlr2, Tm9sf4, Tmbim4, Tmed10, Tmed3, Tmem109, Tmem167, Tmem176a, Tmem176b, Tmem43 (PMID 22334560)
- Tmt1a, Tmx2, Tnfrsf19, Tor1b, Txn1, Txndc17, Uba5, Ubb, Ugt1a6a, Ugt1a9, Ugt2b34, Vps29, Vti1b, Wdr18, Yipf5 (PMID 22334560)

Epoxiconazole affects the expression of mRNA:
- Abcf3, Abhd6, Acnat1, Acnat2, Acot4, Adam2, Adh6-ps1, Aff1, Ak4, Akip1, Akr1c19, Angptl6, Anxa7, Apbb3, Apcs, Apobec1, Arhgef19, Asb4, Atf3, Atg10, Atp11a, Atxn1, Atxn2, Avpr1a, Bcl6, Bgn, Bhmt, Bmal1, Bri3, Bud13, Cabyr, Ccdc66, Ccne2, Cd180, Cd200l1, Cd276, Cda, Cdc14b, Cenpu, Ces3b, Ciart, Clcn6, Cldn1, Clec2h, Clock, Clpx, Cmip, Col2a1, Commd2, Coq10b, Crebrf, Cry2, Csf1r, Csn1s1, Cux2, Cyp17a1, Cyp2a4, Cyp2c55, Ddc, Dennd2b, Depp1, Dhrs9, Dnajb1, Dph6, Dsg1c, E2f8, Efhd2, Eif1ad15, Elmod3, Emx2, Epgn, Eps8l2, Erf, Etfdh, Fabp5, Farsa, Fbf1, Fkbp2, Fkbp5, Fst, Gadd45b, Gbp11, Gdap10, Gdf10, Gldc, Gmnn, Gpatch4, Gtf2ird1, Gys2, H2bc21, H2-DMb1, Hacl1, Hikeshi, Hjv, Hlf, Homez, Il1b, Il6ra, Inhbe, Inmt, Jun, Kdm3b, Krtap26-1, Krtap3-2, Krtap3-3, Krtap9-5, Lmntd2, Lonrf1, Lrg1, Lrit1, Lrp4, Ly86, Macrod2, Marveld1, Mb21d2, Mbl1, Mdga1, Mepce, Mif, Mreg, Mrpl24, Mterf1b, Mtnr1a, Nampt, Nav2, Nceh1, Ndel1, Ndufv3, Nedd4l, Nhsl1, Nipal1, Nostrin, Nr1i3, Nr4a1, Nsun2, Nt5c1b, Nudt7, Or11g7, Or1e19, Or6c3b, Or8k40, Orc2, Orm3, Pcnx1, Pcolce, Pcsk7, Pde9a, Pdgfrl, Pdk2, Per1 (PMID 35436446)
- Per2, Per3, Pfkfb3, Phlda1, Pigp, Pik3c2g, Pim3, Pla2g6, Plcxd2, Plin2, Plk3, Pltp, Plxna2, Pnp, Potefam1, Ppara, Pparg, Ppargc1b, Ppp1r14a, Ppp1r3b, Prelp, Prg4, Psma7, Ralgps1, Ranbp3l, Rarres1, Rbm18, Rfx4, Rfx5, Rgs16, Rhobtb1, Rnaseh2b, Rnf38, Rnft2, Rogdi, Rorc, Rpl39, Rps21, Rps26, Rps9, Rrp1b, Samd9l, Scgn, Scmh1, Sel1l3, Serinc2, Sertad2, Sftpa1, Sik1, Sike1, Slc16a12, Slc16a5, Slc16a6, Slc19a1, Slc20a1, Slc25a30, Slc25a31, Slc25a37, Slc30a10, Slc41a2, Slc46a3, Slc51a, Slc5a6, Slc6a9, Socs2, Sos2, Sp4, Stard13, Stim2, Stra6l, Sult2a5, Syde2, Szt2, Tafa2, Tars1, Tas1r1, Tbc1d25, Tbcel, Tceanc2, Tesmin, Tex30, Tfpi2, Tifa, Tm2d2, Tmem60, Tnfrsf1b, Tnrc6c, Trim28, Trmt5, Trp53inp2, Tsc22d1, Tsen54, Tsku, Ttc7b, Ttc8, Ttll1, Usp2, Vmn1r100, Vmn1r148, Vmn2r15, Wasf2, Wdr24, Wee1, Ypel2, Zfp385b, Zfp960, Zpr1 (PMID 35436446)

Epoxiconazole results in increased expression of protein:
- Mki67 (PMID 22334560)

Epoxiconazole results in increased activity of protein:
- Nfe2l2 (PMID 30114225)

Epoxiconazole results in decreased activity of protein:
- Stat5b (PMID 30114225)

Effects on cell and tissue processes:
- epoxiconazole affects drinking behavior (PMID 35436446)
- epoxiconazole affects feeding behavior (PMID 35436446)
